Potassium voltage-gated channel subfamily H member 7 (gene KCNH7, UniProt Q9NS40, HMDBP08146, locus 2q24.2); also called ERG-3, Eag-related protein 3, Ether-a-go-go-related gene potassium channel 3, Ether-a-go-go-related protein 3, Voltage-gated potassium channel subunit Kv11.3, hERG-3

Organism: Homo sapiens
Location: Membrane; Multi-pass membrane protein
General function: Involved in ion channel activity
Specific function: Pore-forming (alpha) subunit of voltage-gated potassium channel. Channel properties may be modulated by cAMP and subunit assembly
Domains: cNMP_binding (PF00027), Ion_trans (PF00520), PAS_3 (PF08447)

Associated metabolites:
Cyclic AMP; Ibutilide (PMID 15926871, 9257085); Prazosin (PMID 15098086); Doxazosin (PMID 15098086); Miconazole (PMID 8760033, 15778703); Terazosin (PMID 15098086)

Gene Ontology:
Component: membrane; cell part
Function: transporter activity; transmembrane transporter activity; substrate-specific transmembrane transporter activity; ion transmembrane transporter activity; ion channel activity; cation channel activity; potassium channel activity; voltage-gated potassium channel activity; molecular transducer activity; signal transducer activity
Process: regulation of transcription; signal transduction; potassium ion transport; monovalent inorganic cation transport; establishment of localization; transport; biological regulation; regulation of biological process; transmembrane transport; regulation of metabolic process; regulation of macromolecule metabolic process; regulation of gene expression; cation transport; ion transport; regulation of transcription, dna-dependent; regulation of cellular process

References:
PMID 15815621, PMID 15489334, PMID 17924679, PMID 12634931